A drug group

[Class]
Vitamin and mineral
DG01692  Chelator

The drug group described above: Iron chelator
KEGG drug group DG01691

[Members]
Deferoxamine
D03670  Deferoxamine (USAN)
D01186  Deferoxamine mesylate (USP); Deferoxamine mesilate (JP18)  <JP/US>
D07780  Deferoxamine hydrochloride (USAN)
D07416  Deferiprone (USAN/INN)  <US>
D03669  Deferasirox (JAN/USAN/INN)  <JP/US>
Deferitazole
D10388  Deferitazole (USAN/INN)
D10389  Deferitazole Magnesium (USAN)
D08899  Deferitrin (USAN/INN)
